Organism: Xanthomonas oryzae pv. oryzae (strain KACC10331 / KXO85)

Member: Lipoprotein signal peptidase, gene lspA (XOO1627), UniProt Q5H2E0, EC 3.4.23.36
  Release of signal peptides from bacterial membrane prolipoproteins. Hydrolyzes -Xaa-Yaa-Zaa-|-(S,diacylglyceryl)Cys-, in which Xaa is hydrophobic (preferably Leu), and Yaa (Ala or Ser) and Zaa (Gly or Ala) have small, neutral side chains.
  Location: Cell inner membrane; Multi-pass membrane protein
  Evidence for the pathway: by sequence model

Pathway: lipoprotein biosynthesis (signal peptide cleavage) (protein modification) in Xanthomonas oryzae pv. oryzae (strain KACC10331 / KXO85).
